A logical model

- CD72/PTPN6_complex: level 1 if sa1108 = 1; otherwise 0
   inputs: PTPN6 (activates)
   Reference hsa04662+971
- IFNA1/IFNB1/IFNAR1/IFNAR2_complex: level 1 if sa1729 = 1; otherwise 0
   inputs: IFNA1/IFNB1 (activates)
- LBP/CD14_complex: level 1 if sa978 = 1; otherwise 0
   inputs: LBP (activates)
   Reference hsa04620+3929
- FN1/ITGAV_complex: level 1 if sa989 = 1; otherwise 0
   inputs: FN1 (sa989) (activates)
   Reference hsa04810+2335
- EGF/EGFR_complex: level 1 if sa993 = 1; otherwise 0
   inputs: EGF (activates)
   Reference hsa04010+1950
- CXCR4/CXCL12_complex: level 1 if sa1103 = 1; otherwise 0
   inputs: CXCL12 (activates)
- IL1A/IL1R1_complex: level 1 if sa981 = 1 and sa982 = 1; otherwise 0
   inputs: IL1A (activates), IL1R1 (activates)
- DOCK2/CRKL_complex: level 1 if sa1001 = 1 and sa786 = 1; otherwise 0
   inputs: DOCK2 (activates), CRKL_phosphorylated (activates)
   Reference hsa04666+1794
- IGF1/IGF1R_complex: level 1 if sa1025 = 1; otherwise 0
   inputs: IGF1 (activates)
   Reference hsa05200+3479
- CCNH/CDK7_complex: level 1 if sa1122 = 1 and sa1123 = 1; otherwise 0
   inputs: CDK7 (activates), CCNH (activates)
- PDGFA/PDGFRA_complex: level 1 if sa973 = 1; otherwise 0
   inputs: PDGFA (activates)
   Reference hsa04010+5154
- IL6/IL6ST_complex: level 1 if sa1242 = 1; otherwise 0
   inputs: IL6 (sa1242) (activates)
- IL6/IL6R_complex: level 1 if sa1242 = 1; otherwise 0
   inputs: IL6 (sa1242) (activates)
- IL18R/IL18_complex: level 1 if sa1311 = 1; otherwise 0
   inputs: IL18 (activates)
- IL1B/IL1R1_complex: level 1 if sa1325 = 1 and sa982 = 1; otherwise 0
   inputs: IL1B (sa1325) (activates), IL1R1 (activates)
- IL17/IL17R_complex: level 1 if sa1329 = 1; otherwise 0
   inputs: IL17A (sa1329) (activates)
   Reference hsa04657+5970
- WNT/FRIZZLED_complex: level 1 if sa1332 = 1; otherwise 0
   inputs: WNT5A (activates)
- FRIZZLED/LRP1,5,6/WNT_complex: level 1 if sa1403 = 1 and csa74 = 1 and sa1800 = 0; otherwise 0
   inputs: WNT (activates), FRIZZLED/LRP1,5,6_complex (activates), SFRP5 (inhibits)
- NFKB/N_complex: level 1 if csa79 = 1; otherwise 0
   inputs: NFKB_complex (activates)
   Reference hsa04602+4792 Reference hsa04064+4790
- IRAK1/IRAK4_complex: level 1 if sa1485 = 1 and sa1481 = 1 and csa1 = 1; otherwise 0
   inputs: IRAK1 (sa1485) (activates), IRAK4 (sa1481) (activates), TIRAP/MYD88_complex (activates)
- TAB1/TAB2/TRAF6_complex: level 1 if (sa1486 = 1 or sa1484 = 1) and csa93 = 1 and sa1361 = 1; otherwise 0
   inputs: TAB1/TAB2_complex (activates), TRAF6_phosphorylated (activates), IRAK1 (sa1486) (activates), IRAK4 (sa1484) (activates)
- TICAM1/TICAM2_complex: level 1 if csa44 = 1; otherwise 0
   inputs: LY96/TLR2,4_complex (activates)
   Reference hsa04064+353376 Reference hsa04064+148022
- ITGAL/ITGB2/ICAM2,3_complex: level 1 if csa46 = 1 and sa849 = 1; otherwise 0
   inputs: ITGAL/ITGB2_complex (activates), ICAM2,3 (activates)
- KLRK1/HCST/MICB_complex: level 1 if csa41 = 1 and sa968 = 1; otherwise 0
   inputs: KLRK1/HCST_complex (activates), MICB (activates)
- TAB1/TAB2_complex: level 1 if sa1497 = 1 and sa1498 = 1; otherwise 0
   inputs: TAB1 (activates), TAB2 (activates)
- MTORC1_complex: level 1 if sa313 = 1; otherwise 0
   inputs: AKT2_phosphorylated (activates)
- ca2+/CALM_complex: level 1 if sa1397 = 1 and sa1666 = 1; otherwise 0
   inputs: ca2+_ion (activates), CALM1 (activates)
- TRAF2/TRAF5_complex: level 1 if sa1682 = 1; otherwise 0
   inputs: TRADD_phosphorylated (activates)
   Reference hsa04668+8717
- RANK/RANKL_complex: level 1 if sa1694 = 1; otherwise 0
   inputs: RANK (activates)
- SHP2/GRB2_complex: level 1 if sa305 = 1 and sa306 = 1; otherwise 0
   inputs: PTPN11_phosphorylated (activates), GRB2 (activates)
- CXCR6/ARRB1_complex: level 1 if sa1674 = 1; otherwise 0
   inputs: CXCL16 (activates)
- STAT1/STAT2_complex: level 1 if sa1760 = 1 and sa759 = 1; otherwise 0
   inputs: STAT2 (activates), STAT1_phosphorylated (sa759) (activates)
- ISGF3_complex (csa105): level 1 if csa103 = 1 and sa1738 = 1; otherwise 0
   inputs: STAT1/STAT2_complex (activates), IRF9 (activates)
- ISGF3_complex (csa106): level 1 if csa105 = 1; otherwise 0
   inputs: ISGF3_complex (csa105) (activates)
- JUN_phosphorylated (sa3): level 1 if sa117 = 1 or sa127 = 1 or sa272 = 1; otherwise 0
   inputs: MAPK8_phosphorylated (activates), MAPK14_phosphorylated (activates), MAPK1_phosphorylated (activates)
   Reference hsa04010+3725
- MYD88: level 1 if csa45 = 1 or csa70 = 1; otherwise 0
   inputs: IL1A/IL1R1_complex (activates), IL1B/IL1R1_complex (activates)
   Reference hsa04620+4615 Ingenuity pathway analysis
- TICAM1: level 1 if sa1505 = 1 and sa192 = 0; otherwise 0
   inputs: SARM1 (inhibits), TICAM2 (activates)
   PMID 18452992
   Reference hsa04620+353376
- TRAF3: level 1 if sa68 = 1; otherwise 0
   inputs: TICAM1 (activates)
   PMID 18452992
   Reference hsa04620+148022 Reference hsa04620+7187
- IRF7_phosphorylated (sa82): level 1 if csa11 = 1; otherwise 0
   inputs: TBK1/IKBKE_complex (activates)
   Reference hsa04620+3665
- IRF3_phosphorylated (sa84): level 1 if csa11 = 1; otherwise 0
   inputs: TBK1/IKBKE_complex (activates)
   PMID 18452992
   Reference hsa04620+3661
- FADD: level 1 if csa1 = 1 or sa315 = 1 or csa76 = 1 or csa99 = 1; otherwise 0
   inputs: TIRAP/MYD88_complex (activates), CASP8AP2 (activates), FAS/FASL_complex (activates), TRAF2/TRAF5_complex (activates)
   Reference hsa04620+8772 Reference hsa04668+8772
- CASP8: level 1 if sa94 = 1; otherwise 0
   inputs: FADD (activates)
   Reference hsa04620+8772
- MAP3K1_phosphorylated: level 1 if sa112 = 1 or sa368 = 1; otherwise 0
   inputs: MAP4K4_phosphorylated (activates), RAC1,2 (activates)
   Reference hsa04010+4214
- MAP2K4_phosphorylated: level 1 if sa114 = 1 or sa368 = 1; otherwise 0
   inputs: MAP3K1_phosphorylated (activates), RAC1,2 (activates)
   Reference hsa04010+6416
- MAPK8_phosphorylated: level 1 if (sa116 = 1 or sa301 = 1 or sa368 = 1 or sa897 = 1 or sa1213 = 1) and csa17 = 1; otherwise 0
   inputs: MAPK3_complex (activates), MAP2K4_phosphorylated (activates), MAP3K5 (activates), RAC1,2 (activates), RAP1B_phosphorylated (activates), MAP2K7_phosphorylated (activates)
   Reference hsa04010+5879
- MAP2K6_phosphorylated: level 1 if csa5 = 1 or sa114 = 1 or sa301 = 1 or sa368 = 1 or sa1451 = 1; otherwise 0
   inputs: TAB1/TAB2/TAK1_complex (activates), MAP3K1_phosphorylated (activates), MAP3K5 (activates), RAC1,2 (activates), MAP3K7_phosphorylated (activates)
   Reference hsa04912+5606
- MAPK14_phosphorylated: level 1 if sa126 = 1 or sa371 = 1 or sa272 = 1; otherwise 0
   inputs: MAP2K6_phosphorylated (activates), MAP2K3_phosphorylated (activates), MAPK1_phosphorylated (activates)
   PMID 11842088, PMID 18481201
   Reference hsa04010+1432
- RUNX1 (sa136): level 1 if sa1365 = 1; otherwise 0
   inputs: RUNX1 (sa1365) (activates)
- CCL4_rna: level 1 if sa1672 = 1; otherwise 0
   inputs: IRF5 (sa1672) (activates)
   Reference hsa04620+3663
- IL1B_rna: level 1 if sa1372 = 1 and csa80 = 1; otherwise 0
   inputs: JUN_phosphorylated (sa1372) (activates), NFKB/N_complex (activates)
- ICAM1_rna: level 1 if csa80 = 1; otherwise 0
   inputs: NFKB/N_complex (activates)
   IPA
- IL6_rna: level 1 if sa1153 = 1 and csa80 = 1 and sa1524 = 1 and sa1372 = 1 and sa1124 = 0; otherwise 0
   inputs: YY1 (sa1153) (activates), NFKB/N_complex (activates), FOS (sa1524) (activates), JUN_phosphorylated (sa1372) (activates), MIR451A_rna (inhibits)
- NFKBIA_rna: level 1 if sa1373 = 1 and sa1372 = 1 and csa80 = 1; otherwise 0
   inputs: CREB1_phosphorylated (sa1373) (activates), JUN_phosphorylated (sa1372) (activates), NFKB/N_complex (activates)
   Reference hsa04668+4792 Reference hsa046064+4792
- CXCL8_rna: level 1 if sa1506 = 1 and csa80 = 1 and sa1672 = 1 and sa284 = 0; otherwise 0
   inputs: NFAT5_phosphorylated (sa1506) (activates), NFKB/N_complex (activates), MIR346_rna (inhibits), IRF5 (sa1672) (activates)
   Reference hsa04620+3663
- PTGS2_rna: level 1 if sa1506 = 1; otherwise 0
   inputs: NFAT5_phosphorylated (sa1506) (activates)
- TNF_rna: level 1 if csa80 = 1 and sa1372 = 1 and sa1506 = 1 and sa1124 = 0; otherwise 0
   inputs: NFKB/N_complex (activates), JUN_phosphorylated (sa1372) (activates), MIR451A_rna (inhibits), NFAT5_phosphorylated (sa1506) (activates)
- TRAF1_rna: level 1 if csa80 = 1; otherwise 0
   inputs: NFKB/N_complex (activates)
   PMID 9733516
- TNFAIP3_rna: level 1 if csa80 = 1; otherwise 0
   inputs: NFKB/N_complex (activates)
- MAP3K14_phosphorylated: level 1 if csa5 = 1 or sa1451 = 1; otherwise 0
   inputs: TAB1/TAB2/TAK1_complex (activates), MAP3K7_phosphorylated (activates)
   Reference hsa04621+257397 Reference hsa04010+9020
- MIR155_rna: level 1 if sa1371 = 0; otherwise 0
   inputs: DYNLRB1 (inhibits)
   PMID 18383392
- MMP3_rna: level 1 if sa199 = 0; otherwise 0
   inputs: MIR155_rna (inhibits)
- MMP1_rna: level 1 if sa839 = 1 and sa199 = 0; otherwise 0
   inputs: MIR155_rna (inhibits), ETS1_phosphorylated (activates)
   PMID 26404854
- CCNA2: level 1 if sa209 = 0; otherwise 0
   inputs: CDKN1A (inhibits)
   Reference hsa04110+890
- CCND2: level 1 if sa117 = 1 and sa209 = 0; otherwise 0
   inputs: CDKN1A (inhibits), MAPK8_phosphorylated (activates)
   Reference hsa04115+894
- MAP3K8_phosphorylated: level 1 if (sa313 = 1 or csa16 = 1) and csa19 = 1; otherwise 0
   inputs: NFKB1/MAP3K8_complex (activates), AKT2_phosphorylated (activates), IKK_complex (activates)
   Reference hsa04620+1326
- NFKB1: level 1 if (sa313 = 1 or csa16 = 1) and csa19 = 1; otherwise 0
   inputs: NFKB1/MAP3K8_complex (activates), AKT2_phosphorylated (activates), IKK_complex (activates)
   Reference hsa04620+1326
- MAP2K1_phosphorylated: level 1 if sa265 = 1 or sa358 = 1 or sa917 = 1 or sa1628 = 1 or sa1451 = 1 or csa5 = 1; otherwise 0
   inputs: MAP3K8_phosphorylated (activates), RAF1_phosphorylated (activates), PRKCD (activates), BRAF_phosphorylated (activates), MAP3K7_phosphorylated (activates), TAB1/TAB2/TAK1_complex (activates)
   Reference hsa04620+1326 Reference hsa04010+673
- MAPK1_empty: level 1 if sa272 = 1 and sa627 = 0; otherwise 0
   inputs: MAPK1_phosphorylated (activates), DUSP4 (inhibits)
   Reference hsa04010+11072
- MAPK1_phosphorylated: level 1 if (sa270 = 1 or sa911 = 1 or sa378 = 1 or sa1131 = 1 or sa299 = 1) and sa271 = 1; otherwise 0
   inputs: MAPK1_empty (activates), MAP2K1_phosphorylated (activates), PRKACG (activates), MAP2K2_phosphorylated (activates), cGAS (activates), TRAF2 (activates)
   Reference hsa04010+5594
- FOS (sa274): level 1 if sa272 = 1 or sa761 = 1 or sa117 = 1 or sa1207 = 1; otherwise 0
   inputs: MAPK1_phosphorylated (activates), SRF (activates), MAPK8_phosphorylated (activates), MAPK3_phosphorylated (activates)
   Reference hsa04620+2353
- BCL2A1_rna: level 1 if csa80 = 1; otherwise 0
   inputs: NFKB/N_complex (activates)
- TRAF2: level 1 if csa45 = 1; otherwise 0
   inputs: IL1A/IL1R1_complex (activates)
   Reference hsa04010+7186
- MAP3K5: level 1 if sa299 = 1 or sa368 = 1 or sa828 = 1; otherwise 0
   inputs: TRAF2 (activates), RAC1,2 (activates), DAXX (activates)
   Reference hsa04010+4217
- PTPN11_phosphorylated: level 1 if (csa39 = 1 or sa941 = 1) and sa1046 = 0; otherwise 0
   inputs: FGF1/FGFR1_complex (activates), GAB2_phosphorylated (activates), actived_H_2_O_2_simple_molecule (inhibits)
   Reference hsa04670+4689
- GRB2: level 1 if sa777 = 1 or csa49 = 1 or csa39 = 1 or csa38 = 1 or csa91 = 1 or sa922 = 1 or csa55 = 1; otherwise 0
   inputs: SHC2_phosphorylated (activates), EGF/EGFR_complex (activates), FGF1/FGFR1_complex (activates), FYN/CD3E_complex (activates), KLRK1/HCST/MICB_complex (activates), CD28 (activates), IGF1/IGF1R_complex (activates)
   Reference hsa04012+2885
- PIK3R5_phosphorylated: level 1 if (sa308 = 1 or sa824 = 1 or csa49 = 1 or csa39 = 1 or sa845 = 1 or csa91 = 1 or sa757 = 1 or sa368 = 1 or sa735 = 1 or sa731 = 1 or sa331 = 1 or sa922 = 1 or csa42 = 1 or sa941 = 1 or sa1020 = 1 or sa299 = 1 or sa1707 = 1) and sa873 = 0; otherwise 0
   inputs: GAB1 (activates), CSK (activates), EGF/EGFR_complex (activates), FGF1/FGFR1_complex (activates), GNB1 (activates), KLRK1/HCST/MICB_complex (activates), JAK3 (activates), RAC1,2 (activates), ZAP70_phosphorylated (activates), CD19 (activates), NRAS (activates), CD28 (activates), PDGFA/PDGFRA_complex (activates), GAB2_phosphorylated (activates), GNAI3 (activates), LCK (inhibits), TRAF2 (activates), JAK1 (activates)
   PMID 9461588
   Reference hsa04012+23533
- AKT2: level 1 if sa1386 = 1; otherwise 0
   inputs: AKT2_rna (activates)
- AKT2_phosphorylated: level 1 if (sa858 = 1 or sa1131 = 1 or sa954 = 1) and sa312 = 1 and sa314 = 0; otherwise 0
   inputs: AKT2 (activates), PP2A (inhibits), ILK (activates), cGAS (activates), PI3,4,5-P_3_simple_molecule (activates)
   Reference hsa04510+208 Reference hsa04151+208
- SOS1: level 1 if csa49 = 1 or csa39 = 1 or csa101 = 1; otherwise 0
   inputs: EGF/EGFR_complex (activates), FGF1/FGFR1_complex (activates), SHP2/GRB2_complex (activates)
   Reference hsa04012+6654
- NRAS: level 1 if sa328 = 1 or sa898 = 1 or sa1020 = 1 or sa1317 = 1; otherwise 0
   inputs: SOS1 (activates), RASGRP3 (activates), GNAI3 (activates), SRC_phosphorylated (activates)
   Reference hsa04010+3265
- MAPKAPK2_phosphorylated: level 1 if sa127 = 1; otherwise 0
   inputs: MAPK14_phosphorylated (activates)
   Reference hsa04010+9261
- RAF1_phosphorylated: level 1 if csa53 = 1 or sa385 = 1 or sa891 = 1 or sa897 = 1; otherwise 0
   inputs: DOCK2/CRKL_complex (activates), YWHAQ (activates), PRKCH (activates), RAP1B_phosphorylated (activates)
   Reference hsa04010+5894
- RAC1,2: level 1 if (sa331 = 1 or sa725 = 1 or sa826 = 1 or csa44 = 1 or sa926 = 1 or csa53 = 1) and sa421 = 0 and sa904 = 0; otherwise 0
   inputs: NRAS (activates), VAV1,2_phosphorylated (activates), PTK2B_phosphorylated (activates), LY96/TLR2,4_complex (activates), RHOA (inhibits), PLXNB1 (inhibits), CTNND1 (activates), DOCK2/CRKL_complex (activates)
   Reference hsa04620+5879
- MAP2K3_phosphorylated: level 1 if sa114 = 1 or sa301 = 1 or sa368 = 1 or sa918 = 1 or csa5 = 1; otherwise 0
   inputs: MAP3K1_phosphorylated (activates), MAP3K5 (activates), RAC1,2 (activates), MAP3K2,3,4 (activates), TAB1/TAB2/TAK1_complex (activates)
   Reference hsa04912+5606 Ingenuity database (TAB1/TAB2/TAK1)
- CREB1_phosphorylated (sa376): level 1 if sa374 = 1 or sa356 = 1 or sa784 = 1; otherwise 0
   inputs: RPS6KA5 (activates), MAPKAPK2_phosphorylated (activates), RPS6KA1_phosphorylated (activates)
   Reference hsa04010+9252 Reference hsa04010+6195
- MAP2K2_phosphorylated: level 1 if sa358 = 1 or sa265 = 1 or sa917 = 1 or sa1628 = 1; otherwise 0
   inputs: RAF1_phosphorylated (activates), MAP3K8_phosphorylated (activates), PRKCD (activates), BRAF_phosphorylated (activates)
   Reference hsa04010+5605 Reference hsa04010+673
- YAP1_phosphorylated: level 1 if sa313 = 1; otherwise 0
   inputs: AKT2_phosphorylated (activates)
   PMID 19290479
- RHOA: level 1 if (sa711 = 1 or sa712 = 1 or sa725 = 1 or sa891 = 1 or sa390 = 1) and sa1005 = 0; otherwise 0
   inputs: ARHGDIB (activates), ARHGEF1 (activates), VAV1,2_phosphorylated (activates), PRKCH (activates), ARHGAP35_phosphorylated (inhibits), ARHGEF2 (activates)
   Reference hsa04062+387
- PLA2G2A_phosphorylated: level 1 if sa272 = 1 or sa1020 = 1; otherwise 0
   inputs: MAPK1_phosphorylated (activates), GNAI3 (activates)
   Reference hsa04010+100137049
- RPS6KB1_phosphorylated: level 1 if sa313 = 1 or csa95 = 1; otherwise 0
   inputs: AKT2_phosphorylated (activates), MTORC1_complex (activates)
   Reference hsa04666+6198
- FOXO1_phosphorylated (sa684): level 1 if sa313 = 0; otherwise 0
   inputs: AKT2_phosphorylated (inhibits)
   Reference hsa04910+2308
- FOXO1_phosphorylated (sa685): level 1 if sa684 = 1; otherwise 0
   inputs: FOXO1_phosphorylated (sa684) (activates)
- BCL2L11_rna: level 1 if sa685 = 1 and sa1671 = 1; otherwise 0
   inputs: FOXO1_phosphorylated (sa685) (activates), FOXO3 (activates)
   Reference hsa04068+10018
- FASL_rna: level 1 if sa685 = 1; otherwise 0
   inputs: FOXO1_phosphorylated (sa685) (activates)
- YWHAQ_rna: level 1 if sa685 = 1; otherwise 0
   inputs: FOXO1_phosphorylated (sa685) (activates)
- TP53_phosphorylated (sa695): level 1 if sa1006 = 0; otherwise 0
   inputs: MDM2_phosphorylated (inhibits)
   Reference hsa04115+4193
- BAX_rna: level 1 if sa1366 = 1 and sa1370 = 1; otherwise 0
   inputs: TP53_phosphorylated (sa1366) (activates), TP73_phosphorylated (sa1370) (activates)
   Reference hsa04115+7157
- PMAIP1_rna: level 1 if sa1366 = 1; otherwise 0
   inputs: TP53_phosphorylated (sa1366) (activates)
- TNFRSF10A_rna: level 1 if sa1366 = 1; otherwise 0
   inputs: TP53_phosphorylated (sa1366) (activates)
- TNFRSF10B_rna: level 1 if sa1366 = 1; otherwise 0
   inputs: TP53_phosphorylated (sa1366) (activates)
   Reference hsa04115+7157
- BCL2_phosphorylated: level 1 if sa272 = 1 and sa1302 = 0; otherwise 0
   inputs: MAPK1_phosphorylated (activates), BAD_phosphorylated (inhibits)
   Reference hsa04510+596
- VAV1,2_phosphorylated: level 1 if (sa729 = 1 or csa32 = 1 or sa731 = 1) and sa727 = 1; otherwise 0
   inputs: VAV1,2 (activates), LCP2_phosphorylated (activates), ICAM/ITGB2/ITGAL_complex (activates), CD19 (activates)
   Reference hsa04670+10451 Reference hsa04662+930 Reference hsa04650+3937
- VAV1,2: level 1 if sa725 = 1 and sa1027 = 1 and csa64 = 0; otherwise 0
   inputs: VAV1,2_phosphorylated (activates), CD72/PTPN6_complex (inhibits), TXK (activates)
   Reference hsa04670+7294 Reference hsa04650+7409
- LCP2_phosphorylated: level 1 if sa874 = 1 and sa735 = 1; otherwise 0
   inputs: LCP2 (activates), ZAP70_phosphorylated (activates)
   Reference hsa04660+3937
- TYROBP_phosphorylated: level 1 if sa734 = 1; otherwise 0
   inputs: LCK_phosphorylated (activates)
   Reference hsa04650+7305
- ZAP70_phosphorylated: level 1 if sa737 = 1 and sa733 = 1; otherwise 0
   inputs: ZAP70 (activates), TYROBP_phosphorylated (activates)
   Reference hsa04650+7305
- ZAP70: level 1 if sa735 = 1 and csa64 = 0; otherwise 0
   inputs: ZAP70_phosphorylated (activates), CD72/PTPN6_complex (inhibits)
   Reference hsa04660+7535
- TSC2_phosphorylated: level 1 if sa313 = 0; otherwise 0
   inputs: AKT2_phosphorylated (inhibits)
   Reference hsa04666+6198
- TGFB1: level 1 if sa936 = 0 and sa875 = 0; otherwise 0
   inputs: LTBP1 (inhibits), LEFTY2 (inhibits)
   Reference hsa04010+7040
- STAT5A_phosphorylated: level 1 if csa49 = 1; otherwise 0
   inputs: EGF/EGFR_complex (activates)
   Reference hsa04012+6776
- JAK3: level 1 if (csa54 = 1 or csa63 = 1) and csa52 = 0; otherwise 0
   inputs: CXCR6/ARRB1_complex (activates), CXCR4/CXCL12_complex (activates), PVRL1,3/PTPRC_complex (inhibits)
   PMID 11994288
   Reference hsa04062+3717
- STAT1_phosphorylated (sa759): level 1 if (sa757 = 1 or sa1253 = 1) and sa305 = 0; otherwise 0
   inputs: JAK3 (activates), PTPN11_phosphorylated (inhibits), JAK2_phosphorylated (activates)
   PMID 12270932, PMID 11673558
   Reference hsa05140+6772
- RDX: level 1 if sa770 = 1 or sa421 = 1; otherwise 0
   inputs: SLC9A1 (activates), RHOA (activates)
   Reference hsa04810+4478
- SHC2_phosphorylated: level 1 if csa42 = 1 or csa49 = 1 or sa735 = 1 or sa824 = 1 or csa38 = 1; otherwise 0
   inputs: PDGFA/PDGFRA_complex (activates), EGF/EGFR_complex (activates), ZAP70_phosphorylated (activates), CSK (activates), FYN/CD3E_complex (activates)
   Reference hsa04012+25759
- FYN: level 1 if csa38 = 1 and csa52 = 1; otherwise 0
   inputs: FYN/CD3E_complex (activates), PVRL1,3/PTPRC_complex (activates)
   Reference hsa04660+2534
- RPS6KA1_phosphorylated: level 1 if sa272 = 1 or sa920 = 1; otherwise 0
   inputs: MAPK1_phosphorylated (activates), MAPK7 (activates)
   Reference hsa04722+27330
- CRKL_phosphorylated: level 1 if csa49 = 1 or sa308 = 1; otherwise 0
   inputs: EGF/EGFR_complex (activates), GAB1 (activates)
   Reference hsa04012+1398
- RHOQ: level 1 if sa786 = 1; otherwise 0
   inputs: CRKL_phosphorylated (activates)
   Reference hsa04910+23433
- PHKA2: level 1 if sa790 = 1 and sa794 = 0; otherwise 0
   inputs: PHKA2_phosphorylated (activates), PP1R3B (inhibits)
   Reference hsa04910+5256
- PHKA2_phosphorylated: level 1 if sa789 = 1 and sa788 = 1; otherwise 0
   inputs: PHKA2 (activates), CALM1,3_phosphorylated (activates)
   Reference hsa04020+5255
- PPP3CB: level 1 if sa788 = 1; otherwise 0
   inputs: CALM1,3_phosphorylated (activates)
   Reference hsa04720+11261
- CALM1,3: level 1 if sa788 = 1 and sa794 = 0; otherwise 0
   inputs: CALM1,3_phosphorylated (activates), PP1R3B (inhibits)
   Reference hsa04910+163688
- PYGB_phosphorylated: level 1 if sa788 = 1 or sa790 = 1; otherwise 0
   inputs: CALM1,3_phosphorylated (activates), PHKA2_phosphorylated (activates)
   Reference hsa04910+5834
- ABL1: level 1 if sa786 = 1; otherwise 0
   inputs: CRKL_phosphorylated (activates)
   Reference hsa04360+25
- CSK: level 1 if csa32 = 1 or csa47 = 1; otherwise 0
   inputs: ICAM/ITGB2/ITGAL_complex (activates), FN1/ITGAV_complex (activates)
   Reference hsa04810+1445
- PTK2B_phosphorylated: level 1 if sa824 = 1 or csa32 = 1; otherwise 0
   inputs: CSK (activates), ICAM/ITGB2/ITGAL_complex (activates)
   Reference hsa04650+2185
- DAXX: level 1 if csa51 = 1; otherwise 0
   inputs: TGFB1/TGFBR1_complex (activates)
   Reference hsa04010+1616
- DDIT3_phosphorylated: level 1 if sa127 = 1; otherwise 0
   inputs: MAPK14_phosphorylated (activates)
   Reference hsa04010+1649
- ELK1_phosphorylated: level 1 if sa117 = 1 or sa272 = 1; otherwise 0
   inputs: MAPK8_phosphorylated (activates), MAPK1_phosphorylated (activates)
   Reference hsa04010+2002
- ETS1_phosphorylated: level 1 if sa272 = 1; otherwise 0
   inputs: MAPK1_phosphorylated (activates)
   Reference hsa05211+2113
- FOXO3_phosphorylated: level 1 if sa313 = 0; otherwise 0
   inputs: AKT2_phosphorylated (inhibits)
   Reference hsa04062+2309
- ILK: level 1 if sa954 = 1; otherwise 0
   inputs: PI3,4,5-P_3_simple_molecule (activates)
   Reference hsa04510+3611
- IQGAP2: level 1 if sa368 = 1; otherwise 0
   inputs: RAC1,2 (activates)
   Reference hsa04810+10788
- IRF5 (sa862): level 1 if sa1361 = 1; otherwise 0
   inputs: TRAF6_phosphorylated (activates)
   Reference hsa04620+3663
- JUND_phosphorylated: level 1 if sa117 = 1; otherwise 0
   inputs: MAPK8_phosphorylated (activates)
   Reference hsa04010+3727
- LCK: level 1 if sa734 = 1 and csa52 = 0; otherwise 0
   inputs: LCK_phosphorylated (activates), PVRL1,3/PTPRC_complex (inhibits)
   Reference hsa04660+3932
- LCP2: level 1 if sa729 = 1 and sa305 = 0; otherwise 0
   inputs: LCP2_phosphorylated (activates), PTPN11_phosphorylated (inhibits)
   Reference hsa04650+3937
- NFAT5_phosphorylated (sa882): level 1 if sa792 = 1 or sa788 = 1 or sa1670 = 1; otherwise 0
   inputs: PPP3CB (activates), CALM1,3_phosphorylated (activates), CALCINEURIN (activates)
   Reference hsa04660+10725
- PIP4K2B: level 1 if sa368 = 1; otherwise 0
   inputs: RAC1,2 (activates)
   Reference hsa04810+200576

This is sample (SBML model, repository cellcollective/ccapi). (part 2 of 3)